EC 2.3.1.95: trihydroxystilbene synthase

Other names: resveratrol synthase; stilbene synthase
Class: Transferases (EC 2.-.-.-) > Acyltransferases (EC 2.3.-.-) > Transferring groups other than amino-acyl groups (EC 2.3.1.-)
Reaction catalysed:
- 4-coumaroyl-CoA + 3 malonyl-CoA + 3 H(+) = trans-resveratrol + 4 CO2 + 4 CoA
Rhea reactions: 4-coumaroyl-CoA + 3 malonyl-CoA + 3 H(+) = trans-resveratrol + 4 CO2 + 4 CoA (RHEA:11936)
Comments:
- Not identical with EC 2.3.1.74 or EC 2.3.1.146.
Pathways recorded on its proteins:
- Phytoalexin biosynthesis; 3,4',5-trihydroxystilbene biosynthesis; 3,4',5-trihydroxystilbene from trans-4-coumarate (9)

Swiss-Prot proteins (9 in 2 organisms):
- Arachis hypogaea (Peanut): P20178, P20077, P51069
- Vitis vinifera (Grape): VINST1 (P28343), GSVIVT00004047001 (P51070), VIT_16s0100g01030 (P51071), GSVIVT00005194001 (A5AEM3), GSVIVT00007357001 (A5C9M2), STS (A2ICC6)
